adenine and adenosine salvage II (MetaCyc pathway)

4 reactions in ModelSEED biochemistry, ordered through shared intermediates.

1. PPi + AMP <=> PRPP + Adenine
  AMP:diphosphate phospho-D-ribosyltransferase, rxn00139; EC 2.4.2.7, 2.4.2.8; dG'0 3.4 +/- 0.7 kcal/mol (openTECR)
2. H2O + Adenosine <=> D-Ribose + Adenine
  Adenosine ribohydrolase, rxn00927; EC 3.2.2.1, 3.2.2.7, 3.2.2.8; dG'0 -2.4 +/- 0.0 kcal/mol (openTECR)
3. H2O + Adenosine => Adenine + beta-D-Ribofuranose
  Adenosine ribohydrolase, rxn15162; EC 3.2.2.1, 3.2.2.7; dG'0 -2.4 +/- 0.0 kcal/mol (openTECR)
4. H2O + Adenosine => Adenine + RIBOSE
  N-ribosyladenine ribohydrolase, rxn19072; EC 3.2.2.7; dG'0 -2.3 +/- 0.5 kcal/mol (eQuilibrator)

Classes: Adenine and Adenosine Salvage; Purine Nucleotide Salvage; Purine Nucleotide Biosynthesis; Nucleoside and Nucleotide Biosynthesis